A KEGG ortholog group

Pathways:
- Viral life cycle - HIV-1 (map03250)
- Virion - Human immunodeficiency virus (map03260)
- Cytokine-cytokine receptor interaction (map04060)
- Cell adhesion molecules (map04514)
- Antigen processing and presentation (map04612)
- Hematopoietic cell lineage (map04640)
- Th1 and Th2 cell differentiation (map04658)
- Th17 cell differentiation (map04659)
- T cell receptor signaling pathway (map04660)
- Yersinia infection (map05135)
- Human T-cell leukemia virus 1 infection (map05166)
- Human immunodeficiency virus 1 infection (map05170)
- PD-L1 expression and PD-1 checkpoint pathway in cancer (map05235)
- Primary immunodeficiency (map05340)

Diseases:
- Disorders of adaptive immunity (H02526)

Functional classification:
- KEGG Orthology (KO) > Brite Hierarchies > Protein families: signaling and cellular processes > CD molecules
- CD molecules > Proteins

Name of this ortholog: T-cell surface glycoprotein CD4
KEGG ortholog K06454
Symbol: CD4

Genes in model organisms:
- Homo sapiens (human): CD4
- Mus musculus (house mouse): Cd4
- Rattus norvegicus (rat): Cd4
- Danio rerio (zebrafish): cd4-1

References:
- Maddon PJ et al. The isolation and nucleotide sequence of a cDNA encoding the T cell surface protein T4: a new member of the immunoglobulin gene family. Cell 42:93-104 (1985) PMID:2990730
- Crise B et al. CD4 is retained in the endoplasmic reticulum by the human immunodeficiency virus type 1 glycoprotein precursor. J Virol 64:5585-93 (1990) PMID:2214026
